Fludarabine
KEGG compound C21550
Also called: 2F-Ara-A

Properties
  Formula: C10H12FN5O4
  Exact mass: 285.0873
  Mol weight: 285.23

Classification
  Prodrugs [br08324.html]

Comment
  Same as: D07966

Cross-references
  CAS: 21679-14-1
  PubChem: 336445188
